Mosca2012 - Central Carbon Metabolism Regulated by AKT (BioModels BIOMD0000000426)

Organism: Homo sapiens
Publication: PMID 23181020
Annotated as: GO:0019222, GO:0043491

Mosca2012 - Central Carbon Metabolism Regulated by AKT
The role of the PI3K/Akt/PKB signalling pathway in oncogenesis has been extensively investigated and altered expression or mutations of many components of this pathway have been implicated in human cancers. Indeed, expression of constitutively active forms of Akt/PKB can prevent cell death upon growth factor withdrawal. PI3K/Akt/mTOR-mediated survival relies on a profound metabolic adaptation, including aerobic glycolysis. Here, the link between the PI3K/Akt/mTOR pathway, glycolysis, lactic acid production and nucleotide biosynthesis has been modelled, considering two states - high and low PI3K/Akt/mTOR activity. The high PI3K/Akt/mTOR activity represents cancer cell line where PI3K/Akt/mTOR promotes a high rate of glucose metabolism (condition H) and the low PI3K/Akt/mTOR activity is characterised by a lower glycolytic rate due to a reduced PI3K/Akt/mTOR signal (condition L). This model corresponds to the high PI3K/Akt/mTOR signal (condition H).
This model is described in the article:
Computational Modelling of the Metabolic States Regulated by the Kinase Akt.
Mosca E, Alfieri R, Maj C, Bevilacqua A, Canti G, Milanesi L.
Frontiers in Systems Biology. 2012 Oct 13
Abstract:
Signal transduction pathways and gene regulation determine a major reorganization of metabolic activities in order to support cell proliferation. Protein Kinase B (PKB), also known as Akt, participates in the PI3K/Akt/mTOR pathway, a master regulator of aerobic glycolysis and cellular biosynthesis, two activities shown by both normal and cancer proliferating cells. Not surprisingly considering its relevance for cellular metabolism, Akt/PKB is often found hyperactive in cancer cells. In the last decade, many efforts have been made to improve the understanding of the control of glucose metabolism and the identification of a therapeutic window between proliferating cancer cells and proliferating normal cells. In this context, we have modelled the link between the PI3K/Akt/mTOR pathway, glycolysis, lactic acid production and nucleotide biosynthesis. We used a computational model in order to compare two metabolic states generated by the specific variation of the metabolic fluxes regulated by the activity of the PI3K/Akt/mTOR pathway. One of the two states represented the metabolism of a growing cancer cell characterised by aerobic glycolysis and cellular biosynthesis, while the other state represented the same metabolic network with a reduced glycolytic rate and a higher mitochondrial pyruvate metabolism, as reported in literature in relation to the activity of the PI3K/Akt/mTOR. Some steps that link glycolysis and pentose phosphate pathway revealed their importance for controlling the dynamics of cancer glucose metabolism.

Compartments: compartment (size 1) GO:0005623

Species
- GLC: symbol species_1; initial 0.000897; CHEBI:17234
- G6P: symbol species_2; initial 0.00109; CHEBI:17665
- ADP: symbol species_3; initial 0.0027; fixed; CHEBI:16761
- ATP: symbol species_4; initial 0.0087; CHEBI:15422
- F6P: symbol species_5; initial 3.62e-05; CHEBI:15946
- F16P: symbol species_6; initial 0.000367; CHEBI:40595
- E4P: symbol species_7; initial 0.00093; CHEBI:48153
- PGN: symbol species_8; initial 0.0001; CHEBI:16938
- GLC_e: symbol species_9; initial 0.01; fixed; GO:0005783; CHEBI:17234
- NADP: symbol species_10; initial 6.118e-07; fixed; CHEBI:25523
- NADPH: symbol species_11; initial 1.87082e-05; CHEBI:16464
- BPG: symbol species_12; initial 6.29e-05; PubChem 683
- RU5P: symbol species_13; initial 0.000143; CHEBI:58121
- X5P: symbol species_14; initial 0.000242; CHEBI:57737
- R5P: symbol species_15; initial 2.74e-05; CHEBI:58273
- GAP: symbol species_16; initial 0.000153; CHEBI:17138
- S7P: symbol species_17; initial 8.58e-05; CHEBI:15721
- NADH: symbol species_18; initial 5e-06; fixed; CHEBI:16908
- NAD: symbol species_19; initial 0.00134; CHEBI:13389
- AMP: symbol species_20; initial 0.00311; fixed; CHEBI:16027
- PRPP: symbol species_21; initial 0.001; fixed; PubChem 7339
- G1P: symbol species_22; initial 3.41e-05; CHEBI:16077
- Pi: symbol species_23; initial 0.02; fixed; CHEBI:18367
- GLY: symbol species_24; initial 0.208404; fixed; CHEBI:28087
- CIT: symbol species_25; initial 0.00108; fixed; CHEBI:30769
- F26P: symbol species_26; initial 3.67e-06; fixed; PubChem 105021
- DHAP: symbol species_27; initial 0.000553; CHEBI:57642
- PG3: symbol species_28; initial 3.07e-05; CHEBI:17050
- PG2: symbol species_29; initial 4.98e-06; CHEBI:18117
- PEP: symbol species_30; initial 5.79e-05; CHEBI:18021
- PYR: symbol species_31; initial 0.00183; CHEBI:15361
- LAC: symbol species_32; initial 0.0155; fixed; CHEBI:24996
- CO2: symbol species_33; initial 0.0214; fixed; CHEBI:16526
- O2: symbol species_34; initial 6.5e-05; fixed; CHEBI:26689

Reactions
1. GLUT: GLC_e <=> GLC
   modifiers: GLC_e, GLC
   rate = compartment_1 * GLUT(parameter_30, species_9, species_1, keq, KGlc_e, KGlc)
   with keq = 1, KGlc_e = 0.01, KGlc = 0.0093
   GO:0015758
2. HK: GLC + ATP <=> G6P + ADP
   modifiers: GLC, ATP, G6P, ADP
   rate = compartment_1 * HK(parameter_31, Ka, Kb, species_1, species_4, species_2, species_3, Kapp, Kp, Kq)
   with Ka = 0.0001, Kb = 0.0011, Kapp = 651, Kp = 2e-05, Kq = 0.0035
   GO:0004396
3. PGI: G6P <=> F6P
   modifiers: E4P (lowers the rate), F16P (lowers the rate), PGN (lowers the rate), G6P, F6P
   rate = compartment_1 * PGI(parameter_32, species_2, parameter_82, parameter_13, species_5, parameter_81, species_7, Kery4p, species_6, Kfbp, species_8, Kpg)
   with Kery4p = 1e-06, Kfbp = 6e-05, Kpg = 1.5e-05
   GO:0004347
4. G6PDH: G6P + NADP <=> PGN + NADPH
   modifiers: ATP (lowers the rate), BPG (lowers the rate), G6P, NADP, PGN, NADPH
   rate = compartment_1 * G6PDH(parameter_33, KG6P, KNADP, species_2, species_10, species_8, species_11, Kapp, species_4, KATP, KNADPH, species_12, KPGA23)
   with KG6P = 6.67e-08, KNADP = 3.67e-09, Kapp = 2000, KATP = 7.49e-07, KNADPH = 3.12e-09, KPGA23 = 2.289e-06
   GO:0004345
5. PGDH: PGN + NADP <=> RU5P + NADPH
   modifiers: BPG (lowers the rate), ATP (lowers the rate), PGN, NADP, RU5P, NADPH
   rate = compartment_1 * PGDH(parameter_34, K6PG1, KNADP, species_8, species_10, species_13, species_11, Kapp, species_12, KPGA23, species_4, KATP, K6PG2, KNADPH)
   with K6PG1 = 1e-08, KNADP = 1.8e-08, Kapp = 141.7, KPGA23 = 1.2e-07, KATP = 1.54e-07, K6PG2 = 5.8e-08, KNADPH = 4.5e-09
   GO:0017057
6. RUPE: RU5P <=> X5P
   modifiers: RU5P, X5P
   rate = compartment_1 * RUPE(Vmax, species_13, species_14, Keq_RUPE, KRu5P, KX5P)
   with Vmax = 1.471, Keq_RUPE = 2.7, KRu5P = 1.9e-07, KX5P = 5e-07
   GO:0008742
7. R5PI: RU5P <=> R5P
   modifiers: RU5P, R5P
   rate = compartment_1 * R5PI(Vmax, species_13, species_15, Keq_R5PI, KRu5P, KR5P)
   with Vmax = 0.7646, Keq_R5PI = 3, KRu5P = 7.8e-07, KR5P = 2.2e-06
   GO:0004751
8. TKL: R5P + X5P <=> GAP + S7P
   modifiers: R5P, X5P, GAP, S7P
   rate = compartment_1 * TKL(parameter_35, species_15, species_14, species_16, species_17, Keq_TKL, K1, K2, K6, K3, K5, K4, K7)
   with Keq_TKL = 2.08, K1 = 4.177e-07, K2 = 3.055e-07, K6 = 0.00774, K3 = 1.2432e-05, K5 = 0.41139, K4 = 4.96e-09, K7 = 48.8
   GO:0004802
9. TKL2: X5P + E4P <=> GAP + F6P
   modifiers: E4P, X5P, GAP, F6P
   rate = compartment_1 * TKL2(parameter_36, species_7, species_14, species_16, species_5, Keq_TKL2, K1, K2, K6, K3, K5, K4, K7)
   with Keq_TKL2 = 29.7, K1 = 1.84e-09, K2 = 3.055e-07, K6 = 0.122, K3 = 5.48e-08, K5 = 0.0287, K4 = 3e-10, K7 = 0.215
   GO:0004802
10. TAL: S7P + GAP <=> F6P + E4P
   modifiers: S7P, GAP, E4P, F6P
   rate = compartment_1 * TAL(Vmax, species_17, species_16, species_7, species_5, Keq_TAL, K1, K2, K6, K3, K5, K4, K7)
   with Vmax = 58.27, Keq_TAL = 2.703, K1 = 8.23e-09, K2 = 4.765e-08, K6 = 0.4653, K3 = 1.733e-07, K5 = 0.8683, K4 = 6.095e-09, K7 = 2.524
   GO:0004801
11. PRPPS: R5P + ATP <=> AMP + PRPP
   modifiers: R5P, ATP, PRPP, AMP
   rate = compartment_1 * PRPPS(Vmax, species_15, species_4, species_21, species_20, Kapp, KATP, KR5P)
   with Vmax = 0.5104, Kapp = 100000, KATP = 3e-08, KR5P = 5.7e-07
   GO:0004749
12. PGLM: G1P <=> G6P
   modifiers: G1P, G6P
   rate = compartment_1 * PGLM(parameter_55, species_22, parameter_57, parameter_15, species_2, parameter_56)
   GO:0004614
13. GPa: GLY + Pi <=> GLY + G1P
   modifiers: GLY, Pi, G1P
   rate = compartment_1 * GPa(parameter_58, species_24, species_23, parameter_61, parameter_62, parameter_4, species_22, KGLYb, parameter_60, KiPi, parameter_59)
   with KGLYb = 0.00015, KiPi = 0.0047
   GO:0008184
14. FBA: F16P <=> GAP + DHAP
   modifiers: F16P, DHAP, GAP
   rate = compartment_1 * FBA(parameter_37, species_6, parameter_70, parameter_8, species_27, species_16, parameter_68, parameter_69)
   GO:0097023
15. TPI: GAP <=> DHAP
   modifiers: GAP, DHAP
   rate = compartment_1 * TPI(parameter_38, species_16, parameter_72, parameter_9, species_27, parameter_71)
   GO:0004807
16. GAPDH: GAP + NAD + Pi <=> BPG + NADH
   modifiers: NAD, GAP, Pi, BPG, NADH
   rate = compartment_1 * GAPDH(parameter_39, species_19, species_16, species_23, parameter_76, parameter_75, parameter_77, parameter_10, species_12, species_18, parameter_73, parameter_74)
   GO:0004365
17. PGK: BPG + ADP <=> PG3 + ATP
   modifiers: BPG, ADP, PG3, ATP
   rate = compartment_1 * PGK(parameter_40, species_12, species_3, alfa, parameter_51, parameter_52, parameter_11, species_28, species_4, beta, parameter_49, parameter_50)
   with alfa = 1, beta = 1
   GO:0004618
18. GPb: GLY + Pi <=> GLY + G1P
   modifiers: GLY, Pi, G1P
   rate = compartment_1 * GPb(parameter_63, species_24, species_23, parameter_66, KPi, parameter_7, species_22, parameter_64, parameter_65, parameter_67, KiG1P, parameter_27, nH, Kamp)
   with KPi = 0.0002, KiG1P = 0.0074, nH = 1.75, Kamp = 1.9e-12
   GO:0008184
19. GS: G1P + ATP <=> GLY + ADP + 2 Pi
   modifiers: G1P, ATP, GLY, Pi, ADP
   rate = compartment_1 * GS(parameter_41, Kf, parameter_17, species_22, species_4, species_24, species_23, species_3, Keq, Kr)
   with Kf = 17400, Keq = 267100, Kr = 158
   GO:0009011
20. PFK: F6P + ATP <=> F16P + ADP
   modifiers: F26P (raises the rate), CIT, ATP, F6P, ADP, F16P
   rate = compartment_1 * PFK(parameter_42, parameter_17, species_4, Katp, beta, species_26, alfa, Kf26bp, species_5, Kf6p, L, species_25, Kcit, Kiatp, species_3, species_6, Kadp, Kfbp, Kapp)
   with Katp = 2.1e-05, beta = 0.98, alfa = 0.32, Kf26bp = 8.4e-07, Kf6p = 1, L = 4.1, Kcit = 6.8, Kiatp = 20, Kadp = 5, Kfbp = 5, Kapp = 247
   GO:0008443
21. PGYM: PG3 <=> PG2
   modifiers: PG3, PG2
   rate = compartment_1 * function_1(parameter_78, species_28, parameter_80, parameter_22, species_29, parameter_79)
   GO:0004619
22. ENO: PG2 <=> PEP
   modifiers: PG2, PEP
   rate = compartment_1 * function_2(parameter_43, species_29, parameter_54, parameter_24, species_30, parameter_53)
   GO:0004634
23. PK: PEP + ADP <=> PYR + ATP
   modifiers: F16P, ADP, PEP, ATP, PYR
   rate = compartment_1 * function_3(parameter_44, species_3, Kadp, species_30, Kpep, L, species_4, Kiatp, species_6, Kfbp, species_31, Katp, Kpyr, Kapp, parameter_17)
   with Kadp = 0.4, Kpep = 0.014, L = 1, Kiatp = 2.5, Kfbp = 0.0004, Katp = 0.86, Kpyr = 10, Kapp = 195172
   GO:0008443
24. LDH: PYR + NADH <=> LAC + NAD
   modifiers: NADH, PYR, LAC, NAD
   rate = compartment_1 * function_4(parameter_45, species_18, species_31, alfa, parameter_85, parameter_86, parameter_26, species_32, species_19, beta, parameter_83, parameter_84)
   with alfa = 1, beta = 1
   GO:0004457
25. AK: 2 ADP <=> ATP + AMP
   modifiers: ADP, ATP, AMP
   rate = compartment_1 * function_5(Vf, species_3, species_4, species_20, Keq)
   with Vf = 141.2, Keq = 2.26
   GO:0004017
26. DHase: NADH <=> NAD
   modifiers: NADH, NAD
   rate = compartment_1 * function_6(parameter_46, species_18, species_19, Keq)
   with Keq = 300
   GO:0006116
27. DPHase: NADPH <=> NADP
   modifiers: NADPH, NADP
   rate = compartment_1 * function_7(parameter_47, species_11, species_10, Keq)
   with Keq = 0.2
   GO:0070995
28. MPM: 0.08 PYR + 0.2 O2 + Pi + ADP <=> 0.24 CO2 + ATP
   modifiers: PYR, Pi, ADP, O2, ATP, CO2
   rate = compartment_1 * function_8(parameter_48, species_31, y, species_23, species_3, species_34, species_4, species_33, Keq)
   with y = 12.5, Keq = 1e+06
   GO:0004739
29. ATPase: ATP => ADP + Pi
   modifier: ATP
   rate = compartment_1 * k1 * species_4
   with k1 = 6210
   GO:0016887

Rules and equations
- parameter_35 = 1056 * parameter_28
- parameter_36 = 0.1761 * parameter_28
- parameter_40 = 73.41 * parameter_28
- parameter_44 = 27.81 * parameter_28
- parameter_30 = 23.03 * parameter_28
- parameter_42 = 107.6 * parameter_28
- parameter_11 = parameter_40 * parameter_49 * parameter_50 / (parameter_51 * parameter_52 * parameter_20)
- parameter_48 = 9801000 * parameter_29
- parameter_34 = 31.02 * parameter_28
- parameter_43 = 160.9 * parameter_28
- parameter_24 = parameter_43 * parameter_53 / (parameter_54 * parameter_23)
- parameter_15 = parameter_55 * parameter_56 / (parameter_57 * parameter_16)
- parameter_47 = 127800 * parameter_28
- species_10 = parameter_2 - species_11
- species_3 = parameter_1 - species_4
- species_18 = parameter_3 - species_19
- parameter_4 = parameter_58 * parameter_59 * parameter_60 / (parameter_61 * parameter_62 * parameter_5)
- parameter_7 = parameter_63 * parameter_64 * parameter_65 / (parameter_66 * parameter_67 * parameter_6)
- parameter_37 = 14.63 * parameter_28
- parameter_8 = parameter_37 * parameter_68 * parameter_69 / (parameter_12 * parameter_70)
- parameter_38 = 5.976 * parameter_28
- parameter_9 = parameter_38 * parameter_71 / (parameter_72 * parameter_18)
- parameter_39 = 109.1 * parameter_28
- parameter_10 = parameter_39 * parameter_73 * parameter_74 / (parameter_75 * parameter_76 * parameter_77 * parameter_19)
- parameter_41 = 32040 * parameter_28
- parameter_46 = 4982000 * parameter_28
- parameter_22 = parameter_78 * parameter_79 / (parameter_80 * parameter_21)
- parameter_31 = 86.85 * parameter_28
- parameter_33 = 1.008 * parameter_28
- parameter_32 = 7778 * parameter_28
- parameter_13 = parameter_32 * parameter_81 / (parameter_82 * parameter_14)
- parameter_27 = species_20
- parameter_45 = 340.3 * parameter_28
- parameter_26 = parameter_45 * parameter_83 * parameter_84 / (parameter_85 * parameter_86 * parameter_25)

Functions
- RUPE(Vmax, RU5P, X5P, Keq_RUPE, KRu5P, KX5P) = Vmax * (RU5P - X5P / Keq_RUPE) / (RU5P + KRu5P * (1 + X5P / KX5P))
- PGDH(Vmax, K6PG1, KNADP, PGN, NADP, RU5P, NADPH, Kapp, BPG, KPGA23, ATP, KATP, K6PG2, KNADPH) = Vmax / K6PG1 / KNADP * (PGN * NADP - RU5P * NADPH / Kapp) / ((1 + NADP / KNADP) * (1 + PGN / K6PG1 + BPG / KPGA23) + ATP / KATP + NADPH * (1 + PGN / K6PG2) / KNADPH)
- G6PDH(Vmax, KG6P, KNADP, G6P, NADP, PGN, NADPH, Kapp, ATP, KATP, KNADPH, BPG, KPGA23) = Vmax / KG6P / KNADP * (G6P * NADP - PGN * NADPH / Kapp) / (1 + NADP * (1 + G6P / KG6P) / KNADP + ATP / KATP + NADPH / KNADPH + BPG / KPGA23)
- TKL(Vmax, R5P, X5P, GAP, S7P, Keq_TKL, K1, K2, K6, K3, K5, K4, K7) = Vmax * (R5P * X5P - GAP * S7P / Keq_TKL) / ((K1 + R5P) * X5P + (K2 + K6 * S7P) * R5P + (K3 + K5 * S7P) * GAP + K4 * S7P + K7 * X5P * GAP)
- PGI(Vmf, A, Kg6p, Vmr, P, Kf6p, E4P, Kery4p, F16P, Kfbp, PGN, Kpg) = (Vmf * A / Kg6p - Vmr * P / Kf6p) / (1 + A / Kg6p + P / Kf6p + E4P / Kery4p + F16P / Kfbp + PGN / Kpg)
- TKL2(Vmax, E4P, X5P, GAP, F6P, Keq_TKL2, K1, K2, K6, K3, K5, K4, K7) = Vmax * (E4P * X5P - GAP * F6P / Keq_TKL2) / ((K1 + E4P) * X5P + (K2 + K6 * F6P) * E4P + (K3 + K5 * F6P) * GAP + K4 * F6P + K7 * X5P * GAP)
- HK(Vmf, Ka, Kb, A, B, P, Q, Kapp, Kp, Kq) = Vmf / (Ka * Kb) * (A * B - P * Q / Kapp) / (1 + A / Ka + B / Kb + A * B / (Ka * Kb) + P / Kp + Q / Kq + P * Q / (Kp * Kq) + A * Q / (Ka * Kq) + P * B / (Kp * Kb))
- R5PI(Vmax, RU5P, R5P, Keq_R5PI, KRu5P, KR5P) = Vmax * (RU5P - R5P / Keq_R5PI) / (RU5P + KRu5P * (1 + R5P / KR5P))
- GLUT(Vmaxf, GLC_e, GLC, keq, KGlc_e, KGlc) = Vmaxf * (GLC_e - GLC / keq) / (KGlc_e * (1 + GLC / KGlc) + GLC_e)
- TAL(Vmax, S7P, GAP, E4P, F6P, Keq_TAL, K1, K2, K6, K3, K5, K4, K7) = Vmax * (S7P * GAP - E4P * F6P / Keq_TAL) / ((K1 + GAP) * S7P + (K2 + K6 * F6P) * GAP + (K3 + K5 * F6P) * E4P + K4 * F6P + K7 * S7P * E4P)
- PGLM(Vmaxf, G1P, KG1P, Vmaxr, G6P, KG6P) = (Vmaxf * G1P / KG1P - Vmaxr * G6P / KG6P) / (1 + G1P / KG1P + G6P / KG6P)
- PRPPS(Vmax, R5P, ATP, PRPP, AMP, Kapp, KATP, KR5P) = Vmax * (R5P * ATP - PRPP * AMP / Kapp) / ((KATP + ATP) * (KR5P + R5P))
- GPa(Vmaxf, GLY, Pi, KiGLYf, KPi, Vmaxr, G1P, KGLYb, KiG1P, KiPi, KiGLYb) = (Vmaxf * GLY * Pi / (KiGLYf * KPi) - Vmaxr * GLY * G1P / (KGLYb * KiG1P)) / (1 + GLY / KiGLYf + Pi / KiPi + GLY / KiGLYb + G1P / KiG1P + GLY * Pi / (KiGLYf * KiPi) + GLY * G1P / (KiGLYb * KiG1P))
- GPb(Vmaxf, GLY, Pi, KiGLYf, KPi, Vmaxr, G1P, KiGLYb, KG1P, KiPi, KiG1P, AMP, nH, Kamp) = (Vmaxf * GLY * Pi / (KiGLYf * KPi) - Vmaxr * GLY * G1P / (KiGLYb * KG1P)) / (1 + GLY / KiGLYf + Pi / KiPi + GLY / KiGLYb + G1P / KiG1P + GLY * Pi / (KiGLYf * KPi) + GLY * G1P / (KiGLYb * KG1P)) * AMP^nH / Kamp / (1 + AMP^nH / Kamp)
- FBA(Vmf, A, Kfbp, Vmr, P, Q, Kdhap, Kg3p) = (Vmf * A / Kfbp - Vmr * P * Q / (Kdhap * Kg3p)) / (1 + A / Kfbp + P / Kdhap + Q / Kg3p + P * Q / (Kdhap * Kg3p))
- TPI(Vf, GAP, Kms, Vr, DHAP, Kmp) = (Vf * GAP / Kms - Vr * DHAP / Kmp) / (1 + GAP / Kms + DHAP / Kmp)
- GAPDH(Vmf, A, B, C, Knad, Kg3p, Kp, Vmr, P, Q, Kdpg, Knadh) = (Vmf * A * B * C / (Knad * Kg3p * Kp) - Vmr * P * Q / (Kdpg * Knadh)) / (1 + A / Knad + A * B / (Knad * Kg3p) + A * B * C / (Knad * Kg3p * Kp) + P * Q / (Kdpg * Knadh) + Q / Knadh)
- PGK(Vmf, A, B, alfa, Ka, Kb, Vmr, P, Q, beta, Kp, Kq) = (Vmf * A * B / (alfa * Ka * Kb) - Vmr * P * Q / (beta * Kp * Kq)) / (1 + A / Ka + B / Kb + A * B / (alfa * Ka * Kb) + P * Q / (beta * Kp * Kq) + P / Kp + Q / Kq)
- PFK(Vm, a, B, Katp, beta, F26P, alfa, Kf26bp, A, Kf6p, L, CIT, Kcit, Kiatp, Q, P, Kadp, Kfbp, Kapp) = Vm * a * B / Katp / (1 + a * B / Katp) * (1 + beta * a * F26P / (alfa * Kf26bp)) / (1 + a * F26P / (alfa * Kf26bp)) * (a * A * (1 + a * F26P / (alfa * Kf26bp)) / (Kf6p * (1 + a * F26P / Kf26bp)) * (1 + a * A * (1 + a * F26P / (alfa * Kf26bp)) / (Kf6p * (1 + a * F26P / Kf26bp)))^3 / (L * (1 + a * CIT / Kcit)^4 * (1 + a * B / Kiatp)^4 / (1 + a * F26P / Kf26bp)^4 + (1 + a * A * (1 + a * F26P / (alfa * Kf26bp)) / (Kf6p * (1 + a * F26P / Kf26bp)))^4) - a * Q * a * P / (Kadp * Kfbp * Kapp) / (a * Q / Kadp + a * P / Kfbp + a * Q * a * P / (Kadp * Kfbp) + 1))
- function_1(Vmf, PG3, Kms, Vmr, PG2, Kmp) = (Vmf * PG3 / Kms - Vmr * PG2 / Kmp) / (1 + PG3 / Kms + PG2 / Kmp)
- GS(Vmaxf, Kf, a, G1P, ATP, GLY, Pi, ADP, Keq, Kr) = Vmaxf / Kf * a * G1P * a * ATP * a * GLY * (1 - (a * Pi)^2 * a * ADP / (a * G1P * a * ATP * Keq)) / (1 + a * G1P * a * ATP * a * GLY / Kf + a * GLY * (a * Pi)^2 * a * ADP / Kr)
- function_2(Vmf, PG2, Kms, Vmr, PEP, Kmp) = (Vmf * PG2 / Kms - Vmr * PEP / Kmp) / (1 + PG2 / Kms + PEP / Kmp)
- function_3(Vm, B, Kadp, A, Kpep, L, Q, Kiatp, F16P, Kfbp, P, Katp, Kpyr, Kapp, a) = Vm * (a * B / Kadp / (1 + a * B / Kadp) * a * A / Kpep * (1 + a * A / Kpep)^3 / (L * (1 + a * Q / Kiatp)^4 / (1 + a * F16P / Kfbp)^4 + (1 + a * A / Kpep)^4) - a * Q * a * P / (Katp * Kpyr * Kapp) / (a * Q / Katp + a * P / Kpyr + a * Q * a * P / (Katp * Kpyr) + 1))
- function_4(Vmf, A, B, alfa, Ka, Kb, Vmr, P, Q, beta, Kp, Kq) = (Vmf * A * B / (alfa * Ka * Kb) - Vmr * P * Q / (beta * Kp * Kq)) / (1 + A / Ka + B / Kb + A * B / (alfa * Ka * Kb) + P * Q / (beta * Kp * Kq) + P / Kp + Q / Kq)
- function_5(Vf, ADP, ATP, AMP, Keq) = Vf * ADP^2 * (1 - ATP * AMP / Keq) / ((1 + ADP)^2 + (1 + ATP) * (1 + AMP) - 1)
- function_6(Vf, NADH, NAD, Keq) = Vf * NADH * (1 - NAD / (NADH * Keq)) / (1 + NADH + 1 + NAD - 1)
- function_7(Vf, NADPH, NADP, Keq) = Vf * NADPH * (1 - NADP / (NADPH * Keq)) / (1 + NADPH + 1 + NADP - 1)
- function_8(Vmf, PYR, y, Pi, ADP, O2, ATP, CO2, Keq) = Vmf * PYR^(1 / y) * Pi * ADP * O2^(5 / (2 * y)) * (1 - ATP * CO2^(3 / y) / (PYR^(1 / y) * O2^(5 / (2 * y)) * Pi * ADP * Keq)) / ((1 + PYR)^(1 / y) * (1 + O2)^(5 / (2 * y)) * (1 + Pi) * (1 + ADP) + (1 + ATP) * (1 + CO2)^(3 / y) - 1)

Parameters
parameter_1 (Atot) = 0.0114; parameter_2 (NPtot) = 1.932e-05; parameter_3 (Ntot) = 0.001345; parameter_5 (GPa_Keq) = 0.42; parameter_6 (GPb_Keq) = 16.62; parameter_12 (FBA_Keq) = 0.0018; parameter_14 (PGI_Keq) = 0.0556; parameter_16 (PGLM_Keq) = 17.2; parameter_17 (scale1e3) = 1000; parameter_18 (TPI_Keq) = 0.381; parameter_19 (GAPDH_Keq) = 0.3574; parameter_20 (PGK_Keq) = 11.369
parameter_21 (PGYM_Keq) = 1.6491; parameter_23 (ENO_Keq) = 1.4127; parameter_25 (LDH_Keq) = 3452.5; parameter_28 (AKT) = 1; parameter_29 (AKT_MPM) = 1; parameter_49 (PGK_Kp) = 0.00013; parameter_50 (PGK_Kq) = 0.00027; parameter_51 (PGK_Ka) = 7.9e-05; parameter_52 (PGK_Kb) = 4e-05; parameter_53 (ENO_Kmp) = 6e-05; parameter_54 (ENO_Kms) = 3.8e-05; parameter_55 (PGLM_Vmaxf) = 7.364
parameter_56 (PGLM_KG6P) = 3e-05; parameter_57 (PGLM_KG1P) = 6.3e-05; parameter_58 (GPa_Vmaxf) = 0.03347; parameter_59 (GPa_KiGLYb) = 0.00015; parameter_60 (GPa_KiG1P) = 0.0101; parameter_61 (GPa_KiGLYf) = 0.0017; parameter_62 (GPa_KPi) = 0.004; parameter_63 (GPb_Vmaxf) = 0.01049; parameter_64 (GPb_KiGLYb) = 0.0044; parameter_65 (GPb_KG1P) = 0.0015; parameter_66 (GPb_KiGLYf) = 0.015; parameter_67 (GPb_KiPi) = 0.0046
parameter_68 (FBA_Kdhap) = 8e-05; parameter_69 (FBA_Kg3p) = 0.00016; parameter_70 (FBA_Kfbp) = 9e-06; parameter_71 (TPI_Kmp) = 0.0016; parameter_72 (TPI_Kms) = 0.00051; parameter_73 (GAPDH_Kdpg) = 2.2e-05; parameter_74 (GAPDH_Knadh) = 1e-05; parameter_75 (GAPDH_Kg3p) = 0.00019; parameter_76 (GAPDH_Knad) = 9e-05; parameter_77 (GAPDH_Kp) = 0.029; parameter_78 (PGYM_Vmf) = 154; parameter_79 (PGYM_Kmp) = 0.00012
parameter_80 (PGYM_Kms) = 0.00019; parameter_81 (PGI_Kf6p) = 5e-05; parameter_82 (PGI_Kg6p) = 0.0004; parameter_83 (LDH_Kp) = 0.0047; parameter_84 (LDH_Kq) = 7e-05; parameter_85 (LDH_Ka) = 2e-06; parameter_86 (LDH_Kb) = 0.0003